EC 4.5.1.1: DDT-dehydrochlorinase (BRENDA)
Reaction: 1,1,1-trichloro-2,2-bis(4-chlorophenyl)ethane = 1,1-dichloro-2,2-bis(4-chlorophenyl)ethylene + chloride
Class: Lyases > Carbon-halide lyases > Carbon-halide lyases (only sub-subclass identified to date)
Synonyms: DDT-ase, dehydrochlorinase, DDTase, DDT dehydrochlorinase, GSTE2-2, GSTE5-5, DDT-dehydrohalogenase
KEGG pathways: Microbial metabolism in diverse environments

Protein:
- Musca domestica RD4, Musca domestica P2/sel, Anopheles annularis, Anopheles minimus, Culex quinquefasciatus, Pseudomonas putida, Pseudomonas putida T5 [Ishida 1968, Dinamarca 1971, Prapanthadara 2000b, Latha 2011, Rangachary 2012]
- DDT-restistant housedly; Musca domestica [Lipke 1959a, Lipke 1959b, Ishida 1968, Dinamarca 1971]
- Fischer 344 rat; Rattus norvegicus [Chadwick 1990, Chang 1994]
- Thai mosquito, glutathione S-transferase isozyme 4c has enzymic activity; Anopheles dirus [Prapanthadara 2000a]
- glutathion S-transferases with enzymic activity; Anopheles gambiae [Ranson 2001]
- strains PMD-R; Aedes aegypti [Lumjuan 2011]

Natural substrates and products:
- 1,1,1-trichloro-2,2-bis(4-chlorophenyl)ethane -> 1,1-dichloro-2,2-bis(4-chlorophenyl)ethylene + chloride; Pseudomonas putida, Pseudomonas putida T5 [Rangachary 2012]
- 1,1,1-trichloro-2,2-bis(4-chlorophenyl)ethane -> ?; Musca domestica, Musca domestica RD4, Musca domestica P2/sel, Rattus norvegicus [Lipke 1959a, Lipke 1959b, Ishida 1968, Dinamarca 1971, Chadwick 1990, Chang 1994]

Substrates and products:
- 1,1,1-trichloro-2,2-bis(4-bromophenyl)ethane -> ? + HCl; Musca domestica [Lipke 1959b]
- 1,1,1-trichloro-2,2-bis(4-chlorophenyl)ethane -> 1,1-dichloro-2,2-bis(4-chlorophenyl)ethylene + HCl; Musca domestica, Musca domestica P2/sel, Culex quinquefasciatus, Anopheles minimus, Anopheles annularis [Lipke 1959b, Dinamarca 1971, Prapanthadara 2000b]
- 1,1,1-trichloro-2,2-bis(4-chlorophenyl)ethane -> 1,1-dichloro-2,2-bis(4-chlorophenyl)ethylene + HCl (1,1,1-trichloro-2,2-di-(p-chlorophenyl)ethane, i.e. p,p'-DDT; product: i.e. 1,1-dichloro-2,2-di-(p-chlorophenyl)ethylene, i.e. p,p'-DDE); Musca domestica, Musca domestica RD4 [Ishida 1968]
- 1,1,1-trichloro-2,2-bis(4-chlorophenyl)ethane -> 1,1-dichloro-2,2-bis(4-chlorophenyl)ethylene + HCl (product: i.e. 1,1-dichloro-2,2-di-(p-chlorophenyl)ethylene, i.e. p,p'-DDE); Rattus norvegicus [Chadwick 1990, Chang 1994]
- 1,1,1-trichloro-2,2-bis(4-chlorophenyl)ethane -> 1,1-dichloro-2,2-bis(4-chlorophenyl)ethylene + HCl (the reaction requires the presence of GSH); Anopheles gambiae, Anopheles dirus, Aedes aegypti [Ranson 2001, Prapanthadara 2000a, Lumjuan 2011]
- 1,1,1-trichloro-2,2-bis(4-chlorophenyl)ethane => 1,1-dichloro-2,2-bis(4-chlorophenyl)ethylene + HCl (i.e. 1,1,1-trichloro-2,2-bis(p-chlorophenyl)ethane, i.e. DDT in the presence of GSH; product: i.e. 1,1-dichloro-2,2-bis(p-chlorophenyl)ethylene i.e. DDE); Musca domestica [Lipke 1959a]
- 1,1,1-trichloro-2,2-bis(4-fluorophenyl)ethane -> ? + HCl; Musca domestica [Lipke 1959b]
- 1,1,1-trichloro-2,2-bis(4-iodophenyl)ethane -> ? + HCl; Musca domestica [Lipke 1959b]
- 1,1,1-trichloro-2,2-bis(4-methoxyphenyl)ethane -> ? + HCl; Musca domestica [Lipke 1959b]
- 1,1,1-trichloro-2,2-bis(4-tolyl)ethane -> ? + HCl; Musca domestica [Lipke 1959b]
- 1,1-dichloro-2,2-bis(4-chlorophenyl)ethane -> 1-chloro-2,2-bis(4-chlorophenyl)ethylene + HCl (i.e. TDE, reaction velocity is 4 times the rate of 1,1,1-trichloro-2,2-bis(4-chlorophenyl)ethane, i.e. DDT); Musca domestica [Lipke 1959b]
- 1-chloro-2,4-dinitrobenzene -> ?; Anopheles dirus [Prapanthadara 2000a]

Cofactors:
- glutathione; Aedes aegypti [Lumjuan 2011]

Metals and ions:
- Al3+ (stimulates at a concentration of 0.1 mM); Musca domestica [Lipke 1959b]
- Ca2+ (a metalloprotein containing Zn2+, Mg2+, and Ca2+ ions); Pseudomonas putida [Rangachary 2012]
- Ca2+ (stimulates at a concentration of 0.1 mM); Musca domestica [Lipke 1959b]
- Cu2+ (stimulates at a concentration of 0.1 mM); Musca domestica [Lipke 1959b]
- Fe2+ (stimulates at a concentration of 0.1 mM); Musca domestica [Lipke 1959b]
- Mg2+ (a metalloprotein containing Zn2+, Mg2+, and Ca2+ ions); Pseudomonas putida [Rangachary 2012]
- Mg2+ (stimulates at a concentration of 0.1 mM); Musca domestica [Lipke 1959b]
- Mn2+ (stimulates at a concentration of 0.1 mM); Musca domestica [Lipke 1959b]
- Zn2+ (a metalloprotein containing Zn2+, Mg2+, and Ca2+ ions); Pseudomonas putida [Rangachary 2012]
- Zn2+ (stimulates at a concentration of 0.1 mM); Musca domestica [Lipke 1959b]

Activators (+):
- cysteinylglycine (activates); Musca domestica [Lipke 1959b]
- GSH (Km: 0.25 mM); Musca domestica [Lipke 1959a]
- GSH (required); Musca domestica [Lipke 1959a, Ishida 1968, Dinamarca 1971]
- GSH (stabilizes tetrameric enzyme form); Musca domestica [Dinamarca 1971]

Inhibitors (-):
- bromosulfophthalein; Anopheles dirus [Prapanthadara 2000a]
- Ethacrynic acid; Anopheles dirus [Prapanthadara 2000a]
- guanidine hydrochloride (complete inhibition at 1 M); Pseudomonas putida [Latha 2011]
- iodoacetate (inhibition to a minor degree, completely reversible); Musca domestica [Lipke 1959b]
- p-chloromercuribenzoate (i.e. PCMB. 1,1,1-trichloro-2,2-bis(4-chlorophenyl)ethane completely protects the fully aggregated enzyme against PCMB inhibition); Musca domestica [Dinamarca 1971]
- permethrin (uncompetitive inhibitor of isoform GSTE2-2); Aedes aegypti [Lumjuan 2011]
- SDS (78% loss of activity at 5% (w/v)); Pseudomonas putida [Latha 2011]
- Urea (98% loss of activity at 10 mM); Pseudomonas putida [Latha 2011]

KM:
- 0.037 mM for 1,1,1-trichloro-2,2-bis(4-chlorophenyl)ethane (pH 7.0, 37°C); Pseudomonas putida [Rangachary 2012]
- 0.21 mM for 1-chloro-2,4-dinitrobenzene (pH 6.5, 22°C); Anopheles dirus [Prapanthadara 2000a]

kcat:
- 0.0383 s-1 for 1,1,1-trichloro-2,2-bis(4-chlorophenyl)ethane; Musca domestica [Lipke 1959a]
- 0.113 s-1 for 1,1,1-trichloro-2,2-bis(4-chlorophenyl)ethane (pH 7.0, 37°C); Pseudomonas putida [Rangachary 2012]

Specific activity:
- anaerobic incubation; Rattus norvegicus [Chang 1994]
- 0.149 µmol/min/mg (pH 6.5, 22°C); Anopheles dirus [Prapanthadara 2000a]

Function:
- serine and tryptophan appear to be involved at the active site; Pseudomonas putida [Rangachary 2012]
- physiological function (the enzyme is involved in the catalytic degradation of 4,4'-DDT by eliminating either HCl or Cl- to form DDD/DDE); Pseudomonas putida [Rangachary 2012]

Source tissue:
- adult; Aedes aegypti [Lumjuan 2011]
- cecum; Rattus norvegicus [Chadwick 1990, Chang 1994]
- large intestine; Rattus norvegicus [Chang 1994]
- larva; Aedes aegypti [Lumjuan 2011]
- pupa; Aedes aegypti [Lumjuan 2011]
- small intestine; Rattus norvegicus [Chadwick 1990, Chang 1994]

Post-translational modification:
- glycoprotein (a glycoprotein with mannose forming the backbone); Pseudomonas putida [Rangachary 2012]
- side-chain modification (phospholipoprotein); Musca domestica [Dinamarca 1971]

Subunits:
- mass spectrometric sequence canalysis; Pseudomonas putida [Rangachary 2012]
- monomer (1 * 37000, SDS-PAGE); Pseudomonas putida [Rangachary 2012]
- tetramer (1,1,1-trichloro-2,2-bis(4-chlorophenyl)ethane induces aggregation of the enzyme into the active tetrameric form); Musca domestica [Dinamarca 1971]
- tetramer (4 * 30000, disc electrophoresis); Musca domestica [Dinamarca 1971]
- tetramer (dissociation of the tetrameric enzyme by mercaptoethanol or dithiothreitol); Musca domestica [Dinamarca 1971]
- trimer (the trimeric enzyme is 10% as active as the tetrameric form); Musca domestica [Dinamarca 1971]

Molecular weight:
- 120000 Da (PAGE); Musca domestica [Lipke 1959a]
- 30000 Da (4 * 30000, disc electrophoresis); Musca domestica [Dinamarca 1971]
- 37000 Da (about, native PAGE); Pseudomonas putida [Rangachary 2012]

pH optimum:
- 7; Pseudomonas putida [Rangachary 2012]
- 7.4; Musca domestica [Lipke 1959a]

Temperature optimum:
- 37 °C; Pseudomonas putida [Rangachary 2012]

pH stability:
- 4-6 (stable between for 6 h); Musca domestica [Lipke 1959a]
- 6-12 (stable between for 48 h at 2°C); Musca domestica [Lipke 1959a]
- 7 (purified native enzyme, 37°C, stable for 4-5 h); Pseudomonas putida [Rangachary 2012]

Thermal stability:
- 37 °C (purified native enzyme, pH 7.0, stable for 4-5 h); Pseudomonas putida [Rangachary 2012]

Storage:
- instability of the enzyme to freezing and thawing; Musca domestica [Lipke 1959a]

Organic solvents:
- organic solvents (instability of the enzyme to organic solvents at temperatures about -5°C); Musca domestica [Lipke 1959a]

Purification:
- native enzyme from strain T5 to homogeneity; Pseudomonas putida [Rangachary 2012]

Application:
- biotechnology (positive correlation of enzyme activity and resistance against DDT); Anopheles minimus [Prapanthadara 2000b]
- biotechnology (positive correlation of enzyme activity and resistance against DDT, and also between enzyme activity and GST activity); Culex quinquefasciatus [Prapanthadara 2000b]
- biotechnology (positive correlation of enzyme activity and resistance against DDT, non-correlation between enzyme activity and GST activity); Anopheles annularis [Prapanthadara 2000b]

Names used:
- DDT dehydrochlorinase; Aedes aegypti [Lumjuan 2011]
- DDT-dehydrohalogenase; Pseudomonas putida [Rangachary 2012]
- DDTase; Culex quinquefasciatus, Anopheles minimus, Anopheles annularis [Prapanthadara 2000b]
- GSTE2-2 (isoform); Aedes aegypti [Lumjuan 2011]
- GSTE5-5 (isoform); Aedes aegypti [Lumjuan 2011]

References:
[Lipke 1959a] Lipke, H.; Kearns, C.W. DDT dehydrochlorinase. I. Isolation, chemical properties, and spectrophotometric assay (1959), J. Biol. Chem., 234, 2123-2128.
[Lipke 1959b] Lipke, H.; Kearns, C.W. DDT dehydrochlorinase. II. Substrate and cofactor specificity (1959), J. Biol. Chem., 234, 2129-2132.
[Ishida 1968] Ishida, M. Comparative studies on BHC metabolizing enzymes, DDT dehydrochlorinase and glutathione S-transferases (1968), Agric. Biol. Chem., 32, 947-955.
[Dinamarca 1971] Dinamarca, M.L.; Levenbook, L.; Valdes, E. DDT-dehydrochlorinase. II. Subunits, sulfhydryl groups, and chemical composition (1971), Arch. Biochem. Biophys., 147, 374-383.
[Chadwick 1990] Chadwick, R.W.; Chang, J.; Forehand, L.R.; Long, J.E.; Duffy, M.C. Effect of lindane on intestinal nitroreductase, azoreductase, beta-glucuronidase, dechlorinase, and dehydrochlorinase activity (1990), Pestic. Biochem. Physiol., 38, 48-56.
[Chang 1994] Chang, J.; Chadwick, R.W.; Allison, J.C.; Hayes, Y.O.; Talley, D.L.; Autry, C.E. Microbial succession and intestinal enzyme activities in the developing rat (1994), J. Appl. Bacteriol., 77, 709-718.
[Ranson 2001] Ranson, H.; Rossiter, L.; Ortelli, F.; Jensen, B.; Wang, X.; Roth, C.W.; Collins, F.H.; Hemingway, J. Identification of a novel class of insect glutathione S-transferases involved in resistance to DDT in the malaria vector Anopheles gambiae (2001), Biochem. J., 359, 295-304.
[Prapanthadara 2000a] Prapanthadara, L.; Promtet, N.; Koottathep, S.; Somboon, P.; Ketterman, A.J. Isoenzymes of glutathione S-transferase from the mosquito Anopheles dirus species B: the purification, partial characterization and interaction with various insecticides (2000), Insect Biochem. Mol. Biol., 30, 395-403.
[Prapanthadara 2000b] Prapanthadara, L.; Koottathep, S.; Promtet, N.; Suwonkerd, W.; Ketterman, A.J.; Somboon, P. Correlation of glutathione S-transferase and DDT dehydrochlorinase activities with DDT susceptibility in Anopheles and Culex mosquitos from northern Thailand (2000), Southeast Asian J. Trop. Med. Public Health, 31, 111-118.
[Latha 2011] Latha, R.; Mandappa, I.; Thakur, M.; Manonmani, H. Effect of denaturants on the structure and activity of DDT-dehydrochlorinase (2011), Asian J. Microbiol. Biotechnol. Environ. Sci., 13, 51-57.
[Lumjuan 2011] Lumjuan, N.; Rajatileka, S.; Changsom, D.; Wicheer, J.; Leelapat, P.; Prapanthadara, L.A.; Somboon, P.; Lycett, G.; Ranson, H. The role of the Aedes aegypti Epsilon glutathione transferases in conferring resistance to DDT and pyrethroid insecticides (2011), Insect Biochem. Mol. Biol., 41, 203-209.
[Rangachary 2012] Rangachary, L.; Rajagopalan, R.P.; Singh, T.M.; Krishnan, M.H. Purification and characterization of DDT-dehydrohalogenase from Pseudomonas putida T5 (2012), Prep. Biochem. Biotechnol., 42, 60-76.